L-methionine biosynthesis via de novo pathway in Burkholderia cenocepacia (strain ATCC BAA-245 / DSM 16553 / LMG 16656 / NCTC 13227 / J2315 / CF5610) (Burkholderia cepacia (strain J2315))

Class: Amino-acid biosynthesis

Sub-pathway: L-methionine from L-homocysteine (MetE route)
Step 1 of 1: 5-methyltetrahydropteroyltriglutamate--homocysteine methyltransferase, gene metE (BceJ2315_59240), UniProt B4EJ37, EC 2.1.1.14
  5-methyltetrahydropteroyltri-L-glutamate + L-homocysteine = tetrahydropteroyltri-L-glutamate + L-methionine [RHEA:21196]
  Cofactors: Zn(2+)
  Evidence for the pathway: by sequence model

Sub-pathway: O-succinyl-L-homoserine from L-homoserine
Step 1 of 1: Homoserine O-succinyltransferase, gene metXS (BceJ2315_04910), UniProt B4E7Y5, EC 2.3.1.46
  L-homoserine + succinyl-CoA = O-succinyl-L-homoserine + CoA [RHEA:22008]
  Location: Cytoplasm
  Function: Transfers a succinyl group from succinyl-CoA to L-homoserine, forming succinyl-L-homoserine.
  Evidence for the pathway: by sequence model
